Complex: Divisome complex
Organism: Escherichia coli K-12
Complex Portal accession: CPX-1936

Mediates the process of cell division, forming a tightly regulated peptidoglycan (PG) synthesis machine that builds a septum between the segregated chromosomes to separate the cell into two daughter cells. ftsZ forms a ring-like structure (Z-ring) at the midcell which establishes the division plane and enables the assembly of the divisome. Arrival of ftsN at the Z ring signals the completion of divisome core assembly and activates septal PG synthesis by activating the enzymatic activities of the two PG synthases, ftsW and ftsI. Additional proteins are known to transiently associate with this core complex but are not essential or conditionally essential for division.

Properties: ftsZ assembles into a filament that is a scaffold for assembly of the complete divisome. ftsZ filaments are attached to the membrane by a short conserved C-termimal peptide which binds to ftsA and zipA. The ftsEX ABC cell division complex (CPX-4602) uses its ATPase cycle to control cell wall hydrolysis at the septum through regulation of amidases that cleave the stem peptide of peptidoglycan to promote cell separation. The ftsQBL complex (CPX-3099) may have a structural role as a scaffold in the assembly of the divisome recruits late divisome components. ftsK function resides in its non-translocase transmembrane domain which links downstream divisome proteins to the Z ring.

Gene Ontology: plasma membrane (GO:0005886); divisome complex (GO:1990586); cell division (GO:0051301); serine-type D-Ala-D-Ala carboxypeptidase activity (GO:0009002); FtsZ-dependent cytokinesis (GO:0043093); division septum assembly (GO:0000917); cell division site (GO:0032153)

Components:
1. the complex FtsQBL complex (CPX-3099)
2. the complex FtsEX ABC cell division complex (CPX-4602)
3. ftsZ (Cell division protein FtsZ, UniProt P0A9A6)
4. ftsW (Probable peptidoglycan glycosyltransferase FtsW, UniProt P0ABG4)
5. ftsA (Cell division protein FtsA, UniProt P0ABH0)
6. ftsI (Peptidoglycan D,D-transpeptidase FtsI, UniProt P0AD68)
7. ftsN (Cell division protein FtsN, UniProt P29131)
8. ftsK (DNA translocase FtsK, UniProt P46889)
9. zipA (Cell division protein ZipA, UniProt P77173)

All protein subunits: ftsA, ftsB, ftsE, ftsI, ftsK, ftsL, ftsN, ftsQ, ftsW, ftsX, ftsZ, zipA
EC: 3.4.16.4, 2.4.1.129
Rhea reactions: RHEA:23708
PDB structures: 1F47
Evidence: biological system reconstruction evidence based on inference from background scientific knowledge used in manual assertion (ECO:0005547)
References: PMID 28419603